Type: protein
Organism: Homo sapiens

Targets:
1. [this protein] is a component of Muscle-type nicotinic acetylcholine receptor complex, alpha1-beta1-delta-epsilon (complex). PMID 15701510
2. [this protein] is a component of Muscle-type nicotinic acetylcholine receptor complex, alpha1-beta1-delta-gamma (complex). PMID 15701510

Regulator: CHRNA1
Identifier: P02708
Protein name: Acetylcholine receptor subunit alpha